CONPs can significantly reduce the growth of melanoma in vivo by targeting the mitochondria and initiating the mitochondrion-mediated apoptosis signaling pathway
Cuprous oxide nanoparticles inhibit the growth and metastasis of melanoma by targeting mitochondria. Y Wang, et al. Cell Death Dis. 2013 Aug;4(8):e783. PMC3763466, F5

Automatic matches of the figure's words to Homo sapiens gene names (unchecked): CASP7, CASP9, CASP8, CASP4, CASP5, CASP12, CASP1, CASP2, CASP10, CASP14, CASP6, CASP3
